EC 1.3.7.5: phycocyanobilin:ferredoxin oxidoreductase (BRENDA) (part 2 of 2)
Reaction: (3Z)-phycocyanobilin + 4 oxidized ferredoxin = biliverdin IXalpha + 4 reduced ferredoxin

Ceron-Carrasco, J.; Jacquemin, D.; Laurent, A. First computational step towards the understanding of the antioxidant activity of the phycocyanobilin ferredoxin oxidoreductase in complex with biliverdin IXalpha (2016), Comput. Theoret. Chem., 1077, 58-64 .
Organisms: Synechocystis sp. PCC 6803
Protein: pcyA (Q55891)
Crystal structure: quantum mechanical approaches show that the propensity of biliverdin to bind PcyA is dominated by electrostatic interactions, especially related to residues Arg149 and Lys221, while H-bonds are formed with His88 and Ser114. The antioxidant activity is dependent on the intramolecular noncovalent bond interactions. The surrounding residues increase the antioxidant character of biliverdin by 2 eV

Hagiwara, Y.; Wada, K.; Irikawa, T.; Sato, H.; Unno, M.; Yamamoto, K.; Fukuyama, K.; Sugishima, M. Atomic-resolution structure of the phycocyanobilin ferredoxin oxidoreductase I86D mutant in complex with fully protonated biliverdin (2016), FEBS Lett., 590, 3425-3434 .
Organisms: Synechocystis sp. PCC 6803
Protein: pcyA (Q55891)
Variants: I86D (biliverdin bound to the I86D mutant is fully protonated (BVH+) and can accept an electron, but I86D is unable to donate protons for the reduction. Compared to the wild-type PcyA, the I86D mutant stabilizes BVH+)
Crystal structure: structure of the I86D-BVH+ complex and the protonation states of residues Asp105 and Glu76 in PcyA. Asp105 adopts a fixed conformation in the I86D mutant, but has dual conformations in wild-type PcyA which reflects the protonation states of biliverdin
Names used: PcyA

Iijima, E.; Gleeson, M.; Unno, M.; Mori, S. QM/MM investigation for protonation states in a bilin reductase PcyA-biliverdin IXalpha complex (2018), ChemPhysChem, 19, 1809-1813 .
Organisms: Synechocystis sp. PCC 6803
Protein: pcyA (Q55891)
Natural substrates and products: biliverdin IXalpha + 4 reduced ferredoxin -> (3Z)-phycocyanobilin + 4 oxidized ferredoxin
Substrates and products: biliverdin IXalpha + 4 reduced ferredoxin -> (3Z)-phycocyanobilin + 4 oxidized ferredoxin (via reaction intermediate 181,182-difydrobiliverdin (18EtBV))
Cofactors: Ferredoxin
Metals and ions: Fe2+ (in cofactor ferredoxin)
Function: evolution (phycocyanobilin:ferredoxin oxidoreductase (PcyA) is a member of the ferredoxin-dependent bilin reductase (FDBR) family); quantum mechanical/molecular mechanical (QM/MM) studies investigating the most probable protonation states of active site amino acids and bound substrate based on a recently reported neutron diffraction structure of phycocyanobilin: ferredoxin oxidoreductase (PcyA), overview. The hydronium ion (H3O+) is energetically unfavorable, preferentially protonating the neighboring His88 residue and that the C-ring of BV is not protonated. The hydronium ion forms hydrogen bonds with His88 (Nepsilon), His74 (Ndelta) and Leu243 (Carbonyl O) residues; physiological function (phycocyanobilin (PCB) is synthesized by phycocyanobilin:ferredoxin oxidoreductase (PcyA). The reaction of PcyA starts from biliverdin IXalpha (BV), which is a product of the heme oxygenase-mediated cleavage of the heme macrocycle, to PCB through four-electron reduction)
Names used: bilin reductase; PcyA; phycocyanobilin:ferredoxin oxidoreductase

Miyake, K.; Fushimi, K.; Kashimoto, T.; Maeda, K.; Ni-Ni-Win, K.; Kimura, H.; Sugishima, M.; Ikeuchi, M.; Narikawa, R. Functional diversification of two bilin reductases for light perception and harvesting in unique cyanobacterium Acaryochloris marina MBIC 11017 (2020), FEBS J., 287, 4016-4031 .
Organisms: Acaryochloris marina, Acaryochloris marina MBIC 11017, Synechocystis sp. PCC 6803
Protein: pcyA (A8ZMS5), pcyA (B0CAR8) (pcyA (A8ZMS5): gene pcyA or AM1_C0185 encoding enzyme AmPcyAp; pcyA (B0CAR8): gene pcyA or AM1_5311 encoding enzyme AmPcyAc) [Acaryochloris marina, Acaryochloris marina MBIC 11017]; pcyA (Q55891) [Synechocystis sp. PCC 6803]
Natural substrates and products: biliverdin IXalpha + 4 reduced ferredoxin -> (3Z)-phycocyanobilin + 4 oxidized ferredoxin [Synechocystis sp. PCC 6803, Acaryochloris marina, Acaryochloris marina MBIC 11017]
Substrates and products: biliverdin IXalpha + 4 reduced ferredoxin -> (3Z)-phycocyanobilin + 4 oxidized ferredoxin (via the intermediate 181,182-dihydrobiliverdin (181/182-DHBV)) [Acaryochloris marina, Acaryochloris marina MBIC 11017]; biliverdin IXalpha + 4 reduced ferredoxin -> (3Z)-phycocyanobilin + 4 oxidized ferredoxin (via the intermediate 181/182-dihydrobiliverdin (181/182-DHBV)) [Acaryochloris marina, Acaryochloris marina MBIC 11017]
Cofactors: Ferredoxin [Synechocystis sp. PCC 6803, Acaryochloris marina]
Metals and ions: Fe2+ (in cofactor ferredoxin) [Synechocystis sp. PCC 6803, Acaryochloris marina]
Function: evolution (Acaryochloris marina strain 11017 evolved to utilize specific PcyA enzymes for sensing wide range of spectrum upon both PCB and 181/182-DHBV binding and harvesting short-wavelength orange light upon only PCB binding. Phycocyanin a from Acaryochloris marina strain 11017 binds only phycocyanobilin (PCB) but not 181/182-DHBV) [Acaryochloris marina]; evolution (Acaryochloris marina strain 11017 evolved to utilize specific PcyA enzymes for sensing wide range of spectrum upon both PCB and 181/182-DHBV binding and harvesting shortwavelength orange light upon only PCB binding. Phycocyanin a from Acaryochloris marina strain 11017 binds only phycocyanobilin (PCB) but not 181/182-DHBV) [Acaryochloris marina]; metabolism (Acaryochloris marina strain 11017 exceptionally encodes two PcyA homologues, AmPcyAc and AmPcyAp. The enzymes AmPcyAc and AmPcyAp show completely different kinetics especially for 181/182-DHBV accumulation. High accumulation of 181/182-DHBV for extended periods is observed during the reaction catalyzed by AmPcyAc, whereas 181/182-DHBV is transiently accumulated for a short period during the reaction catalyzed by AmPcyAp. Phycocyanin a from Acaryochloris marina strain 11017 binds only phycocyanobilin (PCB) but not 181/182-DHBV) [Acaryochloris marina]; physiological function (phycocyanobilin:ferredoxin oxidoreductase (PcyA) catalyzes PCB synthesis from biliverdin via the intermediate 181/182-dihydrobiliverdin (181/182-DHBV), resulting in the stepwise shortening of the absorbing wavelengths. Cyanobacteriochromes (CBCRs) sense longer wavelength far-red light through 181/182-DHBV incorporation, whereas phycocyanobilin (PCB) only harvests orange light through PCB incorporation, suggesting functional diversification of PcyA as AmPcyAc and AmPcyAp to provide 181/182-DHBV and PCB to the light perception and harvesting systems, respectively. While most cyanobacteria utilize chlorophyll a as the photosynthetic reaction center pigment, Acaryochloris marina 11017 exceptionally utilizes chlorophyll d that absorbs longer wavelength far-red light than chlorophyll a) [Acaryochloris marina]; physiological function (phycocyanobilin:ferredoxin oxidoreductase (PcyA) catalyzes PCB synthesis from biliverdin via the intermediate 181/182-dihydrobiliverdin (181/182-DHBV), resulting in the stepwise shortening of the absorbing wavelengths. Cyanobacteriochromes (CBCRs) sense longer wavelength far-red light through 181/182-DHBV incorporation, whereas phycocyanobilin (PCB) only harvests orange light through PCB incorporation, suggesting functional diversification of PcyA as AmPcyAc and AmPcyAp to provide 181/182-DHBV and PCB to the light perception and harvesting systems, respectively. While most cyanobacteria utilize chlorophyll a as the photosynthetic reaction center pigment, Acaryochloris marina strain 11017 exceptionally utilizes chlorophyll d that absorbs longer wavelength far-red light than chlorophyll a) [Acaryochloris marina]
Subunits: x * 30100, recombinant enzyme AmPcyAp, SDS-PAGE [Acaryochloris marina]; x * 30200, recombinant enzyme AmPcyAc, SDS-PAGE [Acaryochloris marina]; x * 30400, recombinant enzyme AmPcyAp, SDS-PAGE [Synechocystis sp. PCC 6803]
pH optimum: 8.5 (assay at) [Synechocystis sp. PCC 6803]
Temperature optimum: 28 °C (assay at) [Synechocystis sp. PCC 6803]
Cloning: Acaryochloris marina strain 11017 encodes two PcyA homologues, AmPcyAc and AmPcyAp. AmPcyAc is encoded on the main chromosome with most photoreceptor genes, whereas AmPcyAp is encoded on a plasmid with PBS-related genes, these PcyA homologues share 56% sequence identity. Cloning of gene pcyA or AM1_5311 and recombinant expression of the His-tagged enzyme in Escherichia coli strain C41, phylogenetic analysis and tree, quantitative real-time PCR enzyme expression analysis [Acaryochloris marina]; Acaryochloris marina strain 11017 encodes two PcyA homologues, AmPcyAc and AmPcyAp. AmPcyAc is encoded on the main chromosome with most photoreceptor genes, whereas AmPcyAp is encoded on a plasmid with PBS-related genes, these PcyA homologues share 56% sequence identity. Cloning of gene pcyA or AM1_C0185 and recombinant expression of the His-tagged enzyme in Escherichia coli strain C41, phylogenetic analysis and tree, quantitative real-time PCR enzyme expression analysis [Acaryochloris marina]; gene pcyA, phylogenetic analysis and tree, recombinant expression of His-tagged enzyme in Escherichia coli strain C41, coexpression with heme oxygenase 1 (HO1) [Synechocystis sp. PCC 6803]
Purification: recombinant His-tagged enzyme from Escherichia coli strain C41 by nickel affinity chromatography and dialysis [Synechocystis sp. PCC 6803, Acaryochloris marina]
Names used: AmPcyAc [Acaryochloris marina]; AmPcyAp [Acaryochloris marina]; HY2 protein [Synechocystis sp. PCC 6803, Acaryochloris marina]; PcyA [Synechocystis sp. PCC 6803, Acaryochloris marina]; phycocyanobilin:ferredoxin oxidoreductase [Synechocystis sp. PCC 6803, Acaryochloris marina]; SyPcyA [Synechocystis sp. PCC 6803]

Zhang, W.; Zhong, H.; Lu, H.; Zhang, Y.; Deng, X.; Huang, K.; Duanmu, D. Characterization of ferredoxin-dependent biliverdin reductase PCYA1 reveals the dual function in retrograde bilin biosynthesis and interaction with light-dependent protochlorophyllide oxidoreductase LPOR in Chlamydomonas reinhardtii (2018), Front. Plant Sci., 9, 676 .
Organisms: Chlamydomonas reinhardtii, Chlamydomonas reinhardtii 4A+
Protein: CHLRE_13g587100v5 (A8HUP3) [Chlamydomonas reinhardtii, Chlamydomonas reinhardtii 4A+]
Natural substrates and products: biliverdin IXalpha + 4 reduced ferredoxin -> (3Z)-phycocyanobilin + 4 oxidized ferredoxin [Chlamydomonas reinhardtii, Chlamydomonas reinhardtii 4A+]
Cofactors: Ferredoxin [Chlamydomonas reinhardtii]
Metals and ions: Fe2+ (in cofactor ferredoxin) [Chlamydomonas reinhardtii]
Activators (+): Chlamydomonas PCYA1 contains unique N- and C-terminal extensions which exhibit autoactivation activity in yeast two-hybrid system [Chlamydomonas reinhardtii]
Function: malfunction (both the pcya1-1 mutant with the C-terminal extension of PCYA1 eliminated and efficient knockdown of PCYA1 expression by artificial microRNA exhibit no significant impact on algal phototrophic growth and photosynthetic proteins accumulation, indicating that the conserved FDBR domain is sufficient and minimally required for bilin biosynthesis and functioning. Chlamydomonas PCYA1 uniquely interacts with light-dependent protochlorophyllide oxidoreductase LPOR (protochlorophyllide reductase, EC 1.3.1.33) but not with ferredoxin:protochlorophyllide reductase DPOR (EC 1.3.7.7). The CTE domain of PCYA1 is dispensable for phototrophic growth and photosynthetic proteins accumulation) [Chlamydomonas reinhardtii]; metabolism (ferredoxin-dependent biliverdin reductase, PCYA1, is a key enzyme involved in the biosynthesis of bilins, mechanism of bilin-mediated regulation of chlorophyll biosynthesis, and regulatory mechanisms of tetrapyrrole biosynthesis in Chlamydomonas reinhardtii, overview) [Chlamydomonas reinhardtii]; besides the putative chloroplast transit peptide (TP) and the conserved ferredoxin-dependent biliverdin reductase (FDBR) domain, Chlamydomonas CrPCYA1 contains additional N-terminal extension (NTE) and C-terminal extension (CTE), approximately 120 and 108 amino acids, respectively [Chlamydomonas reinhardtii]; physiological function (in Chlamydomonas reinhardtii, bilins are not only essential retrograde signals to mitigate oxidative stress during diurnal dark-to-light transitions, they are also required for chlorophyll accumulation and maintenance of a functional photosynthetic apparatus in the light. The ferredoxin-dependent biliverdin reductase, FDBR, is involved in the biosynthesis of bilins. Chlamydomonas phycocyanobilin:ferredoxin oxidoreductase PCYA1 FDBR domain specifically interacts with the rate-limiting chlorophyll biosynthetic enzyme LPOR (light-dependent protochlorophyllide oxidoreductase). CrPCYA1 is a key enzyme involved in bilin biosynthesis in Chlamydomonas. Regulatory role of PCYA1 in chlorophyll biosynthesis via interaction with key Chl biosynthetic enzyme. Chlamydomonas PCYA1 contains unique N- and C-terminal extensions which exhibit autoactivation activity in yeast two-hybrid system) [Chlamydomonas reinhardtii]
Localisation: chloroplast envelope (associated with, PCYA1 is partially associated with chloroplast envelope membrane, consistent with the observed export of bilin from chloroplast to cytosol by cytosolic expression of a bilin-binding reporter protein in Chlamydomonas) [Chlamydomonas reinhardtii]; thylakoid membrane [Chlamydomonas reinhardtii]
Variants: identification of mutant pcya1-1, cloning and photosynthetic phenotype analysis, overview. Efficient PCYA1 knockdown by artificial microRNA does not impact algal phototrophic growth. Yeast two-hybrid analyses of protein-protein interaction with bilin biosynthesis metabolism proteins using the coding regions of CrPCYA11TP (amino acids 56-556), CrPCYA1-NTE (amino acids 56-174), CrPCYA1-FDBR (amino acids 175-451), CrPCYA1-CTE (amino acids 449-556), and pull-down assay [Chlamydomonas reinhardtii]
Subunits: besides the putative chloroplast transit peptide (TP) and the conserved ferredoxin-dependent biliverdin reductase (FDBR) domain, Chlamydomonas CrPCYA1 contains additional N-terminal extension (NTE) and C-terminal extension (CTE), approximately 120 and 108 amino acids, respectively. The extension exhibit auto activation activity [Chlamydomonas reinhardtii]
Names used: FDBR [Chlamydomonas reinhardtii]; ferredoxin-dependent biliverdin reductase [Chlamydomonas reinhardtii]; PCYA1 [Chlamydomonas reinhardtii]; phycocyanobilin:ferredoxin oxidoreductase [Chlamydomonas reinhardtii]